iSBO_1134: Reactions with no subsystem
Organism: Shigella boydii Sb227
10 reactions and 17 genes.

- H2O + UTP => H+ + Phosphate + UDP in the cytosol. Nucleoside-triphosphatase (UTP) (EC 3.6.1.39, 3.6.1.5, 3.1.3.2, 3.6.1.15), encoded by SBO_4165.
- ATP + Heptosyl-phospho-heptosyl-heptosyl-kdo2-lipidA => ADP + H+ + Phospho-heptosyl-phospho-heptosyl-heptosyl-kdo2-lipidA in the cytosol. LPS heptose kinase II (LPS core synthesis), encoded by waaY.
- 2 GTP => Cyclic diguanosine monophosphate + 2 Diphosphate in the cytosol. Diguanylate cyclase, encoded by yfeA or yaiC or SBO_1640 or yedQ or SBO_1566 or yeaI or SBO_0726.
- Galactosyl-glucosyl-inner core oligosaccharide lipid A + UDPglucose => Glucosyl-galactosyl-glucosyl-inner core oligosaccharide lipid A + H+ + UDP in the cytosol. Glucosyltransferase II (LPS core synthesis), encoded by waaI.
- Glucosyl-galactosyl-glucosyl-inner core oligosaccharide lipid A + UDPglucose => Glucosyl-glucosyl-galactosyl-glucosyl-inner core oligosaccharide lipid A + H+ + UDP in the cytosol. Glucosyltransferase III (LPS core synthesis), encoded by waaW.
- 2,3-dehydroadipyl-CoA + H2O => (3S)-3-Hydroxyadipyl-CoA in the cytosol. 2,3-dehydroadipyl-CoA hydratase (EC 4.2.1.17), encoded by SBO_2379.
- Choline + NAD+ => Betaine aldehyde + H+ + NADH in the cytosol. Choline dehydrogenase (EC 1.1.1.1), encoded by adhE or yiaY.
- O2 + Phenylpyruvate => 2-Hydroxyphenylacetate + CO2 in the cytosol. Phenylpyruvate:oxygen oxidoreductase (hydroxylating,decarboxylating) (EC 1.13.11.27), encoded by SBO_4242.
- (S)-3-Hydroxyisobutyryl-CoA + H2O => 3-Hydroxy-2-methylpropanoate + CoA + H+ in the cytosol. 3-hydroxyisobutyryl-CoA hydrolase (EC 3.1.2.4), encoded by SBO_4243.
- NADP+ + D-Sorbitol 6-phosphate => H+ + NADPH + Sorbose 1-phosphate in the cytosol. L-sorbosone dehydrogenase, encoded by sorE.